Tumor Microenvironment Biosensors for Hyperpolarized Carbon-13 Magnetic Resonance Spectroscopy
Tumor Microenvironment Biosensors for Hyperpolarized Carbon-13 Magnetic Resonance Spectroscopy. Changhua Mu, et al. Mol Imaging Biol. ;23(3):323-334. PMC8105261, F3

Biochemical scheme illustrating the metabolic pathway of converting HP [1-13C] pyruvate to HP [1-13C] lactate and HP [1-13C] alanine, and increased HP [1-13C] lactate export into the TME via the upregulated MCT4.
